Organism: Homo sapiens

Regulation collected from pathway and interaction resources:
- AR (Androgen receptor) regulates transcription of [this gene product] [HTRIdb; PMID 20610535]
- Binding partners, no direction known: INCA1 [HuRI, IntAct; PMID 25416956, 32296183]; KRT31 [HuRI, IntAct; PMID 25416956, 32296183]; KRT40 [HuRI, IntAct; PMID 25416956, 32296183]; KRTAP10-8 [HuRI, IntAct; PMID 25416956, 32296183]; KRTAP10-9 [HuRI, IntAct; PMID 25416956, 32296183]; MDFI [HuRI, IntAct; PMID 25416956, 32296183]; MID2 [HuRI, IntAct; PMID 25416956, 32296183]; SAT1 [HuRI, IntAct; PMID 25416956, 32296183]; TRIM27 [HuRI, IntAct; PMID 25416956, 32296183]

Intercellular roles and location: intracellular

Target: DMRT3
Identifier: Q9NQL9
Protein name: Doublesex- and mab-3-related transcription factor 3